CCNE2: pathway-derived functional interactions
Reactome functional interaction network. Organism: Homo sapiens.

CCNE2 acts on [activation] TP73.
CCNE2 acts on [catalysis, same complex, shared input] RPS27A, UBA52, UBB, UBC.
CCNE2 acts on [catalysis] CDC6.
CCNE2 inhibits (-) [inhibition, same complex, shared input] RB1.
CCNE2 inhibits (-) [inhibition] E2F2, E2F3, TFDP1, TFDP2.
CCNE2 inhibits (-) and is acted on by [expression control, inhibition] E2F1.
CCNE2 is acted on by [catalysis, same complex, shared input] CUL1.
CCNE2 is acted on by [catalysis] ADRM1, CDC25A, PRKN, PSMA1, PSMA2, PSMA3, PSMA4, PSMA5, PSMA6, PSMA7, PSMB1, PSMB10, PSMB2, PSMB3, PSMB4, PSMB5, PSMB6, PSMB7, PSMC1, PSMC2, PSMC3, PSMC4, PSMC5, PSMC6, PSMD1, PSMD11, PSMD12, PSMD13, PSMD14, PSMD2, PSMD3, PSMD6, PSMD7, PSMD8, SEM1.
CCNE2 is functionally linked, without direction, to [same complex, same reaction] CDKN1A, CDKN1B.
CCNE2 is functionally linked, without direction, to [same complex, shared input] CDK2, CKS1B, SKP1, SKP2.
CCNE2 is functionally linked, without direction, to [same complex] CDK1.
CCNE2 is functionally linked, without direction, to [same reaction] CCND1, CCND2, CCND3, CDK4, CDK6.